CMP-N-glycoloyl-beta-neuraminate(2-) (Homo sapiens): relations recorded in Recon X
These relations were computed from reaction records, so a cited paper may support only one of the underlying steps.

CMP-N-glycoloyl-beta-neuraminate(2-) is produced from CMP-N-acetyl-beta-neuraminate(2-) [PMID 1964451, 2249689, 8112313, 10052592, 11211935]; CTP(4-) [PMID 422125, 1577759, 4288894, 4803836, 9689047]; N-glycoloylneuraminate [PMID 422125, 1577759, 4288894, 4803836, 9689047].
CMP-N-glycoloyl-beta-neuraminate(2-) is used to produce CMP-N-acetyl-beta-neuraminate(2-) [PMID 1964451, 2249689, 8112313, 10052592, 11211935]; CTP(4-) [PMID 422125, 1577759, 4288894, 4803836, 9689047]; N-glycoloylneuraminate [PMID 422125, 1577759, 4288894, 4803836, 9689047].
CMP-N-glycoloyl-beta-neuraminate(2-) reacts with Diphosphate [PMID 422125, 1577759, 4288894, 4803836, 9689047].